# Neonatal inflammatory skin and bowel disease
KEGG disease H02467
Category: Immune system disease

Neonatal inflammatory skin and bowel disease (NISBD) is a rare autosomal recessive disorder characterized by inflammatory features with neonatal onset, involving the skin, hair, and gut. A few gene mutations that cause NISBD have been identified.

Genes:
(NISBD1) ADAM17 (ADAM metallopeptidase domain 17)
(NISBD2) EGFR (epidermal growth factor receptor)

Pathways:
Notch signaling pathway (hsa04330)
Efferocytosis (hsa04148)

Networks:
NOTCH signaling (nt06511)
Efferocytosis (nt06535)

Classification:
Human diseases in ICD-11 classification > 04 Diseases of the immune system > Autoinflammatory disorders > 4A60  Monogenic autoinflammatory syndromes
Pathway-based classification of diseases > Signal transduction > nt06511  NOTCH signaling
Pathway-based classification of diseases > Cellular process > nt06535  Efferocytosis

Cross-references:
ICD-11: 4A60.Y
OMIM: 614328 616069

References:
Blaydon DC et al. Inflammatory skin and bowel disease linked to ADAM17 deletion. N Engl J Med 365:1502-8 (2011) doi:10.1056/NEJMoa1100721
Campbell P et al. Epithelial inflammation resulting from an inherited loss-of-function mutation in EGFR. J Invest Dermatol 134:2570-2578 (2014) doi:10.1038/jid.2014.164
